An enzyme

Reaction
L-valine + pyruvate = 3-methyl-2-oxobutanoate + L-alanine

Reactions in KEGG
L-Valine + Pyruvate <=> 3-Methyl-2-oxobutanoic acid + L-Alanine (R01215)

Substrates
L-valine; pyruvate

Products
3-methyl-2-oxobutanoate; L-alanine

Pathways
Valine, leucine and isoleucine biosynthesis (map00290)
Metabolic pathways (map01100)
Biosynthesis of secondary metabolites (map01110)

This enzyme is valine---pyruvate transaminase.
EC 2.6.1.66
Class: Transferases > Transferring nitrogenous groups > Transaminases
Systematic name: L-valine:pyruvate aminotransferase
Also called: transaminase C; valine-pyruvate aminotransferase; alanine-oxoisovalerate aminotransferase

Comment
Different from EC 2.6.1.42, branched-chain-amino-acid-transaminase.

Orthologs
alanine-synthesizing transaminase (alaA, K14260): E. coli alaA
valine--pyruvate aminotransferase (avtA, K00835): E. coli avtA

History
EC 2.6.1.66 created 1984

References
Falkinham JO 3rd. Identification of a mutation affecting an alanine-alpha-ketoisovalerate transaminase activity in Escherichia coli K-12. Mol Gen Genet 176:147-9 (1979) PMID:396446
RUDMAN D and MEISTER A. Transamination in Escherichia coli. J Biol Chem 200:591-604 (1953) PMID:13034817
